# Teicoplanin
KEGG compound C15820

Properties
Formula: C58H42Cl2N7O18(R1)(R2)(R3)
Sequence: 0 D-Hpg  1 D-Tyr  2 Dpg  3 D-Hpg  4 D-Hpg  5 Tyr  6 Dpg
Type: NRP
Organism: Actinoplanes teichomyceticus
Gene: 0-1 tcp9 [UP:Q70AZ9]; 2 tcp10 [UP:Q70AZ8]; 3-5 tcp11 [UP:Q70AZ7]; 6 tcp12 [UP:Q70AZ6]

Pathways
Vancomycin resistance (map01502)

Comment
5 Tyr is modified by beta-hydroxy. (i.e. beta-Hydroxytyrosine, betaHT)
Teicoplanin A1 (R1 = H, R2 = H, R3 = H)
Teicoplanin A2
Teicoplanin A3
Same as: D02142

Cross-references
CAS: 61036-62-2
PubChem: 47205145
ChEBI: 29687
NIKKAJI: J372.712B
